One subsystem of Scott2024 - Genome-scale metabolic model of Clostridium luticellarii (BioModels MODEL2411260001), a genome-scale metabolic model of Clostridium luticellarii: 2 reactions and 2 genes.
The model assigns no subsystems; reactions are grouped by the KEGG pathway of their KEGG reaction, so a group may be only a fragment of its pathway.

1. UTP-glucose-1-phosphate uridylyltransferase (irreversible), EC 2.7.7.9, 2.7.7.64
   D-Glucose 1-phosphate + H+ + UTP ⇌ Diphosphate + UDPglucose  (cytosol)
   Genes: CLJU_RS02205 [PRR86844.1]

2. UDPglucose 6-dehydrogenase, EC 1.1.1.22
   H2O + 2 NAD+ + UDPglucose → 3 H+ + 2 NADH + UDP-D-glucuronate  (cytosol)
   Genes: CLJU_RS16810 [PRR86287.1]

Subsystem: Starch and sucrose metabolism